Organism: Homo sapiens
Source: UniProt tissue, tissue

Members (2):
- FST, GDF11

Category: Midline epithelial seam of the palatal shelves